CBS (Homo sapiens): relations recorded in KEGG
Pathway Commons derived these pairs by rule from the database's reactions. Any PMIDs belong to those reactions, and may not test the pair.

CBS catalyses a step that precedes the step catalysed by CARS2; NFS1; SARS1 [PMID 19531479]; SARS2 [PMID 19531479].